Curated chemical-gene interactions, Comparative Toxicogenomics Database (part 7 of 11)
Organism: Homo sapiens

- 2-(2-amino-3-methoxyphenyl)-4H-1-benzopyran-4-one inhibits the reaction [the compound affects the localization of and results in increased activity of RELA protein] (PMID 18295389)
- 2-(4-morpholinyl)-8-phenyl-4H-1-benzopyran-4-one inhibits the reaction [the compound affects the localization of and results in increased activity of RELA protein] (PMID 18295389)
- the compound affects the localization of and results in increased activity of RELA protein (PMID 18295389)
- the compound promotes the reaction [RELA protein binds to TGM2 promoter] (PMID 18295389)
- the compound promotes the reaction [sodium arsenite affects the localization of RELA protein] (PMID 26220687)
- the compound results in increased phosphorylation of and results in increased activity of RELA protein (PMID 28013186)
- isosakuranetin inhibits the reaction [the compound results in increased phosphorylation of and results in increased activity of RELA protein] (PMID 28013186)
- poncirin inhibits the reaction [the compound results in increased phosphorylation of and results in increased activity of RELA protein] (PMID 28013186)
- rhoifolin inhibits the reaction [the compound results in increased phosphorylation of RELA protein] (PMID 35685625)
- sodium arsenite promotes the reaction [the compound affects the localization of RELA protein] (PMID 26220687)
- [[Gasoline co-treated with the compound] results in increased abundance of [Particulate Matter co-treated with Polycyclic Aromatic Hydrocarbons]] which results in decreased expression of RFC4 mRNA (PMID 29432896)
- [[Gasoline co-treated with the compound] results in increased abundance of [Particulate Matter co-treated with Polycyclic Aromatic Hydrocarbons]] which results in decreased expression of RGCC mRNA (PMID 29432896)
- [[Gasoline co-treated with the compound] results in increased abundance of [Particulate Matter co-treated with Polycyclic Aromatic Hydrocarbons]] which results in increased expression of RGS20 mRNA (PMID 29432896)
- [[Gasoline co-treated with the compound] results in increased abundance of [Particulate Matter co-treated with Polycyclic Aromatic Hydrocarbons]] which results in increased expression of RHOD mRNA (PMID 29432896)
- the compound promotes the reaction [RIPK1 protein binds to RIPK3 protein] (PMID 34474091)
- Gallic Acid inhibits the reaction [the compound results in increased expression of RIPK1 protein] (PMID 30853489)
- pterostilbene inhibits the reaction [the compound promotes the reaction [RIPK1 protein binds to RIPK3 protein]] (PMID 34474091)
- pterostilbene inhibits the reaction [the compound results in increased expression of RIPK1 protein] (PMID 34474091)
- Gallic Acid inhibits the reaction [the compound results in increased expression of RIPK3 mRNA] (PMID 30853489)
- Gallic Acid inhibits the reaction [the compound results in increased expression of RIPK3 protein] (PMID 30853489)
- pterostilbene inhibits the reaction [the compound results in increased expression of RIPK3 mRNA] (PMID 34474091)
- pterostilbene inhibits the reaction [the compound results in increased expression of RIPK3 protein] (PMID 34474091)
- RIPK3 protein inhibits the reaction [pterostilbene inhibits the reaction [the compound results in increased expression of TNF mRNA]] (PMID 34474091)
- [[Gasoline co-treated with the compound] results in increased abundance of [Particulate Matter co-treated with Polycyclic Aromatic Hydrocarbons]] which results in increased expression of RNF126 mRNA (PMID 29432896)
- [[Gasoline co-treated with the compound] results in increased abundance of [Particulate Matter co-treated with Polycyclic Aromatic Hydrocarbons]] which results in decreased expression of RNFT2 mRNA (PMID 29432896)
- [[Gasoline co-treated with the compound] results in increased abundance of [Particulate Matter co-treated with Polycyclic Aromatic Hydrocarbons]] which results in decreased expression of RNU6-15P mRNA (PMID 29432896)
- [[Gasoline co-treated with the compound] results in increased abundance of [Particulate Matter co-treated with Polycyclic Aromatic Hydrocarbons]] which results in decreased expression of RNY1 mRNA (PMID 29432896)
- [the compound co-treated with Folic Acid] results in increased expression of RORA mRNA (PMID 23378141)
- RPH3A gene SNP affects the susceptibility to the compound (PMID 35713687)
- [[Gasoline co-treated with the compound] results in increased abundance of [Particulate Matter co-treated with Polycyclic Aromatic Hydrocarbons]] which results in increased expression of RPL10A mRNA (PMID 29432896)
- [[Gasoline co-treated with the compound] results in increased abundance of [Particulate Matter co-treated with Polycyclic Aromatic Hydrocarbons]] which results in increased expression of RPL10P9 mRNA (PMID 29432896)
- [[Gasoline co-treated with the compound] results in increased abundance of [Particulate Matter co-treated with Polycyclic Aromatic Hydrocarbons]] which results in increased expression of RPL13 mRNA (PMID 29432896)
- [[Gasoline co-treated with the compound] results in increased abundance of [Particulate Matter co-treated with Polycyclic Aromatic Hydrocarbons]] which results in decreased expression of RPL17P7 mRNA (PMID 29432896)
- [[Gasoline co-treated with the compound] results in increased abundance of [Particulate Matter co-treated with Polycyclic Aromatic Hydrocarbons]] which results in increased expression of RPL21P28 mRNA (PMID 29432896)
- [[Gasoline co-treated with the compound] results in increased abundance of [Particulate Matter co-treated with Polycyclic Aromatic Hydrocarbons]] which results in increased expression of RPL29P11 mRNA (PMID 29432896)
- [[Gasoline co-treated with the compound] results in increased abundance of [Particulate Matter co-treated with Polycyclic Aromatic Hydrocarbons]] which results in decreased expression of RPL34 mRNA (PMID 29432896)
- [[Gasoline co-treated with the compound] results in increased abundance of [Particulate Matter co-treated with Polycyclic Aromatic Hydrocarbons]] which results in increased expression of RPL36AP37 mRNA (PMID 29432896)
- [[Gasoline co-treated with the compound] results in increased abundance of [Particulate Matter co-treated with Polycyclic Aromatic Hydrocarbons]] which results in increased expression of RPL4P5 mRNA (PMID 29432896)
- [[Gasoline co-treated with the compound] results in increased abundance of [Particulate Matter co-treated with Polycyclic Aromatic Hydrocarbons]] which results in increased expression of RPL6P27 mRNA (PMID 29432896)
- [[Gasoline co-treated with the compound] results in increased abundance of [Particulate Matter co-treated with Polycyclic Aromatic Hydrocarbons]] which results in decreased expression of RPS27 mRNA (PMID 29432896)
- [[Gasoline co-treated with the compound] results in increased abundance of [Particulate Matter co-treated with Polycyclic Aromatic Hydrocarbons]] which results in decreased expression of RPS3AP47 mRNA (PMID 29432896)
- RPS6KA1 gene SNP affects the susceptibility to the compound (PMID 29109170)
- [the compound co-treated with Folic Acid] results in increased expression of RRAGB mRNA (PMID 23378141)
- [[Gasoline co-treated with the compound] results in increased abundance of [Particulate Matter co-treated with Polycyclic Aromatic Hydrocarbons]] which results in decreased expression of RRAGD mRNA (PMID 29432896)
- [[Gasoline co-treated with the compound] results in increased abundance of [Particulate Matter co-treated with Polycyclic Aromatic Hydrocarbons]] which results in decreased expression of RRP15 mRNA (PMID 29432896)
- the compound results in increased expression of and results in increased activity of RUNX2 protein (PMID 32198086)
- pyrazolanthrone inhibits the reaction [the compound results in increased activity of RUNX2 protein] (PMID 32198086)
- [[Gasoline co-treated with the compound] results in increased abundance of [Particulate Matter co-treated with Polycyclic Aromatic Hydrocarbons]] which results in decreased expression of RXYLT1 mRNA (PMID 29432896)
- [[Gasoline co-treated with the compound] results in increased abundance of [Particulate Matter co-treated with Polycyclic Aromatic Hydrocarbons]] which results in decreased expression of RYK mRNA (PMID 29432896)
- [[Gasoline co-treated with the compound] results in increased abundance of [Particulate Matter co-treated with Polycyclic Aromatic Hydrocarbons]] which results in increased expression of S100A14 mRNA (PMID 29432896)
- [[Gasoline co-treated with the compound] results in increased abundance of [Particulate Matter co-treated with Polycyclic Aromatic Hydrocarbons]] which results in increased expression of S100A8 mRNA (PMID 29432896)
- [[Gasoline co-treated with the compound] results in increased abundance of [Particulate Matter co-treated with Polycyclic Aromatic Hydrocarbons]] which results in increased expression of S100A9 mRNA (PMID 29432896)
- [[Gasoline co-treated with the compound] results in increased abundance of [Particulate Matter co-treated with Polycyclic Aromatic Hydrocarbons]] which results in increased expression of SAC3D1 mRNA (PMID 29432896)
- [[Gasoline co-treated with the compound] results in increased abundance of [Particulate Matter co-treated with Polycyclic Aromatic Hydrocarbons]] which results in decreased expression of SAR1B mRNA (PMID 29432896)
- 5,7-dihydroxy-6-methoxy-2-phenylchromen-4-one inhibits the reaction [the compound results in increased expression of SCD protein] (PMID 29476730)
- [[Gasoline co-treated with the compound] results in increased abundance of [Particulate Matter co-treated with Polycyclic Aromatic Hydrocarbons]] which results in increased expression of SCNM1 mRNA (PMID 29432896)
- [the compound co-treated with Folic Acid] results in increased expression of SCNN1A mRNA (PMID 23378141)
- [[Gasoline co-treated with the compound] results in increased abundance of [Particulate Matter co-treated with Polycyclic Aromatic Hydrocarbons]] which affects the expression of SDCBP2 mRNA (PMID 29432896)
- [[Gasoline co-treated with the compound] results in increased abundance of [Particulate Matter co-treated with Polycyclic Aromatic Hydrocarbons]] which results in decreased expression of SEC61G mRNA (PMID 29432896)
- [[Gasoline co-treated with the compound] results in increased abundance of [Particulate Matter co-treated with Polycyclic Aromatic Hydrocarbons]] which results in increased expression of SERINC2 mRNA (PMID 29432896)
- [[Gasoline co-treated with the compound] results in increased abundance of [Particulate Matter co-treated with Polycyclic Aromatic Hydrocarbons]] which results in increased expression of SERPINA3 mRNA (PMID 29432896)
- [[Gasoline co-treated with the compound] results in increased abundance of [Particulate Matter co-treated with Polycyclic Aromatic Hydrocarbons]] which results in increased expression of SERPINB2 mRNA (PMID 29432896)
- [[Gasoline co-treated with the compound] results in increased abundance of [Particulate Matter co-treated with Polycyclic Aromatic Hydrocarbons]] which results in increased expression of SERPINB3 mRNA (PMID 29432896)
- [the compound co-treated with Folic Acid] results in decreased expression of SESN2 mRNA (PMID 23378141)
- pterostilbene inhibits the reaction [the compound results in decreased expression of SESN2 protein] (PMID 34405320)
- SESN2 protein promotes the reaction [pterostilbene inhibits the reaction [the compound results in decreased expression of SESN2 protein]] (PMID 34405320)
- SESN2 protein promotes the reaction [pterostilbene inhibits the reaction [the compound results in increased expression of SQSTM1 protein]] (PMID 34405320)
- [[Gasoline co-treated with the compound] results in increased abundance of [Particulate Matter co-treated with Polycyclic Aromatic Hydrocarbons]] which results in increased expression of SFN mRNA (PMID 29432896)
- [the compound co-treated with Folic Acid] results in increased expression of SFRP1 mRNA (PMID 23378141)
- [[Gasoline co-treated with the compound] results in increased abundance of [Particulate Matter co-treated with Polycyclic Aromatic Hydrocarbons]] which results in decreased expression of SFTA1P mRNA (PMID 29432896)
- [[Gasoline co-treated with the compound] results in increased abundance of [Particulate Matter co-treated with Polycyclic Aromatic Hydrocarbons]] which results in decreased expression of SGK1 mRNA (PMID 29432896)
- [[Gasoline co-treated with the compound] results in increased abundance of [Particulate Matter co-treated with Polycyclic Aromatic Hydrocarbons]] which results in increased expression of SGTA mRNA (PMID 29432896)
- [[Gasoline co-treated with the compound] results in increased abundance of [Particulate Matter co-treated with Polycyclic Aromatic Hydrocarbons]] which results in increased expression of SH3PXD2A mRNA (PMID 29432896)
- [the compound co-treated with Folic Acid] results in increased expression of SHISA3 mRNA (PMID 23378141)
- [[Gasoline co-treated with the compound] results in increased abundance of [Particulate Matter co-treated with Polycyclic Aromatic Hydrocarbons]] which results in decreased expression of SIP1 mRNA (PMID 29432896)
- 3-(3,4-dimethoxyphenyl)propenoic acid inhibits the reaction [the compound results in decreased expression of SIRT1 mRNA] (PMID 29940154)
- 6-chloro-2,3,4,9-tetrahydro-1H-carbazole-1-carboxamide promotes the reaction [the compound results in decreased expression of SIRT1 protein] (PMID 27989594)
- Resveratrol inhibits the reaction [the compound results in decreased expression of SIRT1 protein] (PMID 24224909)
- salvianolic acid B inhibits the reaction [the compound results in decreased expression of SIRT1 protein] (PMID 27989594)
- pterostilbene inhibits the reaction [the compound results in decreased expression of SIRT2 protein] (PMID 34474091)
- [[Gasoline co-treated with the compound] results in increased abundance of [Particulate Matter co-treated with Polycyclic Aromatic Hydrocarbons]] which results in decreased expression of SKA3 mRNA (PMID 29432896)
- [[Gasoline co-treated with the compound] results in increased abundance of [Particulate Matter co-treated with Polycyclic Aromatic Hydrocarbons]] which results in decreased expression of SLC16A14 mRNA (PMID 29432896)
- [2-methyl-2H-pyrazole-3-carboxylic acid (2-methyl-4-o-tolylazophenyl)amide inhibits the reaction [the compound co-treated with Benzo(a)pyrene]] which results in increased expression of SLC25A28 mRNA (PMID 35412187)
- [the compound co-treated with Benzo(a)pyrene] results in increased expression of SLC25A28 mRNA (PMID 35412187)
- [the compound co-treated with Benzo(a)pyrene] results in increased expression of SLC25A37 mRNA (PMID 35412187)
- [the compound co-treated with Folic Acid] results in increased expression of SLC27A2 mRNA (PMID 23378141)
- the compound promotes the reaction [SLC29A1 protein alternative form results in increased uptake of Adenosine] (PMID 21283641)
- the compound promotes the reaction [SLC29A1 protein results in increased uptake of Adenosine] (PMID 21283641)
- [the compound co-treated with Folic Acid] results in increased expression of SLC2A1 mRNA (PMID 23378141)
- [[Gasoline co-treated with the compound] results in increased abundance of [Particulate Matter co-treated with Polycyclic Aromatic Hydrocarbons]] which results in decreased expression of SLC35A1 mRNA (PMID 29432896)
- [[Gasoline co-treated with the compound] results in increased abundance of [Particulate Matter co-treated with Polycyclic Aromatic Hydrocarbons]] which results in increased expression of SLC3A2 mRNA (PMID 29432896)
- [2-methyl-2H-pyrazole-3-carboxylic acid (2-methyl-4-o-tolylazophenyl)amide inhibits the reaction [the compound co-treated with Benzo(a)pyrene]] which results in increased expression of SLC40A1 mRNA (PMID 35412187)
- [[Gasoline co-treated with the compound] results in increased abundance of [Particulate Matter co-treated with Polycyclic Aromatic Hydrocarbons]] which results in decreased expression of SLC44A1 mRNA (PMID 29432896)
- [the compound co-treated with Folic Acid] results in increased expression of SLC5A9 mRNA (PMID 23378141)
- [[Gasoline co-treated with the compound] results in increased abundance of [Particulate Matter co-treated with Polycyclic Aromatic Hydrocarbons]] which results in increased expression of SLC6A9 mRNA (PMID 29432896)
- [[Gasoline co-treated with the compound] results in increased abundance of [Particulate Matter co-treated with Polycyclic Aromatic Hydrocarbons]] which results in increased expression of SLC7A5 mRNA (PMID 29432896)
- 2-(4-morpholinyl)-8-phenyl-4H-1-benzopyran-4-one inhibits the reaction [the compound results in increased expression of SLC8A3 protein] (PMID 33516933)
- Sodium Chloride promotes the reaction [the compound results in increased expression of SLC8A3 protein] (PMID 33516933)
- Meclizine promotes the reaction [the compound results in increased expression of SLCO2B1 mRNA] (PMID 34217791)
- [[Gasoline co-treated with the compound] results in increased abundance of [Particulate Matter co-treated with Polycyclic Aromatic Hydrocarbons]] which results in decreased expression of SLF2 mRNA (PMID 29432896)
- [[Gasoline co-treated with the compound] results in increased abundance of [Particulate Matter co-treated with Polycyclic Aromatic Hydrocarbons]] which results in decreased expression of SNCA mRNA (PMID 29432896)
- [[Gasoline co-treated with the compound] results in increased abundance of [Particulate Matter co-treated with Polycyclic Aromatic Hydrocarbons]] which results in increased expression of SNHG7 mRNA (PMID 29432896)
- [[Gasoline co-treated with the compound] results in increased abundance of [Particulate Matter co-treated with Polycyclic Aromatic Hydrocarbons]] which results in increased expression of SNORD104 mRNA (PMID 29432896)
- [the compound co-treated with Folic Acid] results in increased expression of SNRPA1 mRNA (PMID 23378141)
- [[Gasoline co-treated with the compound] results in increased abundance of [Particulate Matter co-treated with Polycyclic Aromatic Hydrocarbons]] which results in decreased expression of SNRPG mRNA (PMID 29432896)
- [[Gasoline co-treated with the compound] results in increased abundance of [Particulate Matter co-treated with Polycyclic Aromatic Hydrocarbons]] which results in decreased expression of SNRPGP2 mRNA (PMID 29432896)
- [[Gasoline co-treated with the compound] results in increased abundance of [Particulate Matter co-treated with Polycyclic Aromatic Hydrocarbons]] which results in increased expression of SOX15 mRNA (PMID 29432896)
- [[Gasoline co-treated with the compound] results in increased abundance of [Particulate Matter co-treated with Polycyclic Aromatic Hydrocarbons]] which results in increased expression of SPHK1 mRNA (PMID 29432896)
- [[Gasoline co-treated with the compound] results in increased abundance of [Particulate Matter co-treated with Polycyclic Aromatic Hydrocarbons]] which results in increased expression of SPINT2 mRNA (PMID 29432896)
- [[Gasoline co-treated with the compound] results in increased abundance of [Particulate Matter co-treated with Polycyclic Aromatic Hydrocarbons]] which results in increased expression of SPOCD1 mRNA (PMID 29432896)
- [the compound co-treated with Folic Acid] results in increased expression of SPRY1 mRNA (PMID 23378141)
- [[Gasoline co-treated with the compound] results in increased abundance of [Particulate Matter co-treated with Polycyclic Aromatic Hydrocarbons]] which results in decreased expression of SPRY1 mRNA (PMID 29432896)
- [the compound co-treated with Folic Acid] results in decreased expression of SPRY4 mRNA (PMID 23378141)
- [[Gasoline co-treated with the compound] results in increased abundance of [Particulate Matter co-treated with Polycyclic Aromatic Hydrocarbons]] which results in decreased expression of SQLE mRNA (PMID 29432896)
- bafilomycin A1 inhibits the reaction [pterostilbene inhibits the reaction [the compound results in increased expression of SQSTM1 protein]] (PMID 34405320)
- Cycloheximide promotes the reaction [pterostilbene inhibits the reaction [the compound results in increased expression of SQSTM1 protein]] (PMID 34405320)
- pterostilbene inhibits the reaction [the compound results in increased expression of SQSTM1 protein] (PMID 34405320)
- 5,7-dihydroxy-6-methoxy-2-phenylchromen-4-one inhibits the reaction [the compound results in increased expression of SREBF1 protein] (PMID 29476730)
- allyl sulfide inhibits the reaction [the compound results in increased expression of SREBF1 protein] (PMID 22138249)
- artenimol inhibits the reaction [the compound results in increased expression of SREBF1 mRNA] (PMID 27939985)
- artenimol inhibits the reaction [the compound results in increased expression of SREBF1 protein] (PMID 27939985)
- obeticholic acid inhibits the reaction [the compound results in increased expression of SREBF1 protein] (PMID 27939985)
- [[Gasoline co-treated with the compound] results in increased abundance of [Particulate Matter co-treated with Polycyclic Aromatic Hydrocarbons]] which results in decreased expression of SRP54 mRNA (PMID 29432896)
- [[Gasoline co-treated with the compound] results in increased abundance of [Particulate Matter co-treated with Polycyclic Aromatic Hydrocarbons]] which results in decreased expression of SRP9 mRNA (PMID 29432896)
- [[Gasoline co-treated with the compound] results in increased abundance of [Particulate Matter co-treated with Polycyclic Aromatic Hydrocarbons]] which results in decreased expression of SS18L2 mRNA (PMID 29432896)
- [[Gasoline co-treated with the compound] results in increased abundance of [Particulate Matter co-treated with Polycyclic Aromatic Hydrocarbons]] which results in decreased expression of SSBP1 mRNA (PMID 29432896)
- [the compound co-treated with Folic Acid] results in increased expression of SSTR1 mRNA (PMID 23378141)
- [[Gasoline co-treated with the compound] results in increased abundance of [Particulate Matter co-treated with Polycyclic Aromatic Hydrocarbons]] which results in increased expression of ST14 mRNA (PMID 29432896)
- [the compound co-treated with Folic Acid] results in increased expression of STARD9 mRNA (PMID 23378141)
- [the compound co-treated with Folic Acid] results in increased expression of STC1 mRNA (PMID 23378141)
- [[Gasoline co-treated with the compound] results in increased abundance of [Particulate Matter co-treated with Polycyclic Aromatic Hydrocarbons]] which results in increased expression of STC2 mRNA (PMID 29432896)
- STIM1 affects the susceptibility to the compound (PMID 22119170)
- the compound inhibits the reaction [SULT1A1 protein results in increased sulfation of 1-hydroxypyrene] (PMID 14570759)
- the compound inhibits the reaction [SULT1A1 protein results in increased sulfation of 4-nitrophenol] (PMID 14570759)
- the compound promotes the reaction [1-hydroxypyrene results in decreased activity of SULT1A1 protein] (PMID 14570759)
- the compound inhibits the reaction [SULT1A3 protein results in increased sulfation of 1-hydroxypyrene] (PMID 14570759)
- the compound inhibits the reaction [SULT1A3 protein results in increased sulfation of Dopamine] (PMID 14570759)
- the compound promotes the reaction [1-hydroxypyrene results in decreased activity of SULT1A3 protein] (PMID 14570759)
- the compound inhibits the reaction [SULT1E1 protein results in increased sulfation of 1-hydroxypyrene] (PMID 14570759)
- the compound inhibits the reaction [SULT1E1 protein results in increased sulfation of Ethinyl Estradiol] (PMID 14570759)
- the compound promotes the reaction [1-hydroxypyrene results in decreased activity of SULT1E1 protein] (PMID 14570759)
- the compound inhibits the reaction [SULT2A1 protein results in increased sulfation of 1-hydroxypyrene] (PMID 14570759)
- the compound inhibits the reaction [SULT2A1 protein results in increased sulfation of Dehydroepiandrosterone] (PMID 14570759)
- the compound promotes the reaction [1-hydroxypyrene results in decreased activity of SULT2A1 protein] (PMID 14570759)
- the compound inhibits the reaction [pirinixic acid results in increased expression of SYP mRNA] (PMID 28385499)
- [[Gasoline co-treated with the compound] results in increased abundance of [Particulate Matter co-treated with Polycyclic Aromatic Hydrocarbons]] which results in increased expression of SYT8 mRNA (PMID 29432896)
- [[Gasoline co-treated with the compound] results in increased abundance of [Particulate Matter co-treated with Polycyclic Aromatic Hydrocarbons]] which results in increased expression of TACSTD2 mRNA (PMID 29432896)
- [[Gasoline co-treated with the compound] results in increased abundance of [Particulate Matter co-treated with Polycyclic Aromatic Hydrocarbons]] which results in increased expression of TAGLN mRNA (PMID 29432896)
- [the compound co-treated with Folic Acid] results in increased expression of TAS2R10 mRNA (PMID 23378141)
- [the compound co-treated with Folic Acid] results in increased expression of TAS2R43 mRNA (PMID 23378141)
- [the compound co-treated with Folic Acid] results in increased expression of TAS2R46 mRNA (PMID 23378141)
- [the compound co-treated with Folic Acid] results in increased expression of TAS2R50 mRNA (PMID 23378141)
- [[Gasoline co-treated with the compound] results in increased abundance of [Particulate Matter co-treated with Polycyclic Aromatic Hydrocarbons]] which results in decreased expression of TBC1D31 mRNA (PMID 29432896)
- TBX19 gene SNP affects the susceptibility to the compound (PMID 18438686)
- [[Gasoline co-treated with the compound] results in increased abundance of [Particulate Matter co-treated with Polycyclic Aromatic Hydrocarbons]] which results in increased expression of TCIRG1 mRNA (PMID 29432896)
- [[Gasoline co-treated with the compound] results in increased abundance of [Particulate Matter co-treated with Polycyclic Aromatic Hydrocarbons]] which results in decreased expression of TEAD2 mRNA (PMID 29432896)
- pterostilbene inhibits the reaction [the compound results in increased expression of TERF1 protein] (PMID 34405320)
- pterostilbene inhibits the reaction [the compound results in decreased expression of TERT mRNA] (PMID 34405320)
- pterostilbene inhibits the reaction [the compound results in decreased expression of TERT protein] (PMID 34405320)
- [2-methyl-2H-pyrazole-3-carboxylic acid (2-methyl-4-o-tolylazophenyl)amide inhibits the reaction [the compound co-treated with Benzo(a)pyrene]] which results in decreased expression of TF mRNA (PMID 35412187)
- [[Gasoline co-treated with the compound] results in increased abundance of [Particulate Matter co-treated with Polycyclic Aromatic Hydrocarbons]] which results in decreased expression of TFB1M mRNA (PMID 29432896)
- [[Gasoline co-treated with the compound] results in increased abundance of [Particulate Matter co-treated with Polycyclic Aromatic Hydrocarbons]] which results in decreased expression of TFPI mRNA (PMID 29432896)
- Silybin inhibits the reaction [the compound results in increased expression of TFRC protein] (PMID 35595033)
- [[Gasoline co-treated with the compound] results in increased abundance of [Particulate Matter co-treated with Polycyclic Aromatic Hydrocarbons]] which results in increased expression of TGFA mRNA (PMID 29432896)
- [[Gasoline co-treated with the compound] results in increased abundance of [Particulate Matter co-treated with Polycyclic Aromatic Hydrocarbons]] which results in decreased expression of TGFBR2 mRNA (PMID 29432896)
- [[Gasoline co-treated with the compound] results in increased abundance of [Particulate Matter co-treated with Polycyclic Aromatic Hydrocarbons]] which results in decreased expression of TGFBR3 mRNA (PMID 29432896)
- 2-(2-amino-3-methoxyphenyl)-4H-1-benzopyran-4-one inhibits the reaction [the compound results in increased activity of TGM2 protein] (PMID 18295389)
- 2-(4-morpholinyl)-8-phenyl-4H-1-benzopyran-4-one inhibits the reaction [the compound results in increased activity of TGM2 protein] (PMID 18295389)
- [[Gasoline co-treated with the compound] results in increased abundance of [Particulate Matter co-treated with Polycyclic Aromatic Hydrocarbons]] which results in decreased expression of TGM2 mRNA (PMID 29432896)
- pinocembrin inhibits the reaction [the compound results in increased activity of TGM2 protein] (PMID 18295389)

Compound: Ethanol (MeSH D000431)
